glycerone phosphate(2-)
Type: small molecule
Organism: Homo sapiens
Identifier: CHEBI:57642

Curated causal relations that act on it:
- ALDOA (Fructose-bisphosphate aldolase A) up-regulates the quantity of glycerone phosphate(2-) (small molecule) by chemical modification.
  Evidence (PMID 16051738; Homo sapiens): Aldolase catalyzes the reversible conversion of FBP to glyceraldehyde-3-phosphate and dihydroxyacetone phosphate (DHAP; Figure 1). Aldolase is a tetramer of identical subunits of 40 kDa each, and 3 distinct isoenzymes have been identified: aldolase A, B, and C.
- ALDOB (Fructose-bisphosphate aldolase B) up-regulates the quantity of glycerone phosphate(2-) (small molecule) by chemical modification.
  Evidence (PMID 10970798; Homo sapiens): Fructoaldolases (EC 4.1.2.13) catalyse the specific and reversible cleavage of fructose 1,6-bisphosphate (FBP) and fructose 1-phosphate (F1P) into dihydroxyacetone phosphate and D-glyceraldehyde 3-phosphate or D-glyceraldehyde respectively
  Evidence (PMID 16051738; Homo sapiens): Aldolase catalyzes the reversible conversion of FBP to glyceraldehyde-3-phosphate and dihydroxyacetone phosphate (DHAP; Figure 1). Aldolase is a tetramer of identical subunits of 40 kDa each, and 3 distinct isoenzymes have been identified: aldolase A, B, and C.
- ALDOC (Fructose-bisphosphate aldolase C) up-regulates the quantity of glycerone phosphate(2-) (small molecule) by chemical modification.
  Evidence (PMID 16051738; Homo sapiens): Aldolase catalyzes the reversible conversion of FBP to glyceraldehyde-3-phosphate and dihydroxyacetone phosphate (DHAP; Figure 1). Aldolase is a tetramer of identical subunits of 40 kDa each, and 3 distinct isoenzymes have been identified: aldolase A, B, and C.
- Aldolase (protein family: ALDOA, ALDOB, ALDOC) up-regulates the quantity of glycerone phosphate(2-) (small molecule) by chemical modification.
  Evidence (PMID 16051738; Homo sapiens): Aldolase catalyzes the reversible conversion of FBP to glyceraldehyde-3-phosphate and dihydroxyacetone phosphate (DHAP; Figure 1). Aldolase is a tetramer of identical subunits of 40 kDa each, and 3 distinct isoenzymes have been identified: aldolase A, B, and C.
- beta-D-fructofuranose 1,6-bisphosphate(4-) (small molecule) up-regulates the quantity of glycerone phosphate(2-) (small molecule) as its precursor.
  Evidence (PMID 16051738; Homo sapiens): Aldolase catalyzes the reversible conversion of FBP to glyceraldehyde-3-phosphate and dihydroxyacetone phosphate (DHAP; Figure 1). Aldolase is a tetramer of identical subunits of 40 kDa each, and 3 distinct isoenzymes have been identified: aldolase A, B, and C.
- beta-D-fructofuranose 1-phosphate(2-) (small molecule) up-regulates the activity of glycerone phosphate(2-) (small molecule) as its precursor.
  Evidence (PMID 10970798; Homo sapiens): Fructoaldolases (EC 4.1.2.13) catalyse the specific and reversible cleavage of fructose 1,6-bisphosphate (FBP) and fructose 1-phosphate (F1P) into dihydroxyacetone phosphate and D-glyceraldehyde 3-phosphate or D-glyceraldehyde respectively
- TPI1 (Triosephosphate isomerase) down-regulates the quantity of glycerone phosphate(2-) (small molecule) by chemical modification.
  Evidence (PMID 16051738; Homo sapiens): Triosephosphate isomerase (TPI) is the glycolytic enzyme with the highest activity in vitro. TPI catalyzes the interconversion of glyceraldehyde-3-phosphate and DHAP (Figure 1). It consists of a dimer with 2 identical subunits of 248 amino acids (27 kDa).